Organism: Legionella pneumophila (strain Lens)

Sub-pathway: L-seryl-tRNA(Sec) from L-serine and tRNA(Sec)
Step 1 of 1: Serine--tRNA ligase, gene serS (lpl0551), UniProt Q5WZ31, EC 6.1.1.11
  tRNA(Ser) + L-serine + ATP = L-seryl-tRNA(Ser) + AMP + diphosphate + H(+) [RHEA:12292]
  tRNA(Sec) + L-serine + ATP = L-seryl-tRNA(Sec) + AMP + diphosphate + H(+) [RHEA:42580]
  Location: Cytoplasm
  Evidence for the pathway: by sequence model

Pathway: selenocysteinyl-tRNA(Sec) biosynthesis (aminoacyl-trna biosynthesis) in Legionella pneumophila (strain Lens).
